caryophyllene (part 1 of 2)
Rattus norvegicus, Comparative Toxicogenomics Database, MeSH C024714

Caryophyllene results in increased expression of protein:
- Gap43, Syn1, Syp (PMID 27871898)
- Ikbkb (PMID 34506763)

Caryophyllene results in decreased activity of protein:
- Cyp1a2 (PMID 29074051)

Interactions in context:
- caryophyllene inhibits the reaction [Rotenone results in increased expression of AIF1 protein] (PMID 27316720)
- caryophyllene inhibits the reaction [Ethylene Glycol results in increased expression of ATF4 mRNA] (PMID 34468068)
- caryophyllene inhibits the reaction [Doxorubicin results in increased expression of BAX protein] (PMID 30836069)
- caryophyllene inhibits the reaction [Ethylene Glycol results in decreased expression of BAX protein] (PMID 34468068)
- iodopravadoline inhibits the reaction [caryophyllene inhibits the reaction [Doxorubicin results in increased expression of BAX protein]] (PMID 30836069)
- caryophyllene inhibits the reaction [Doxorubicin results in decreased expression of BCL2 protein] (PMID 30836069)
- caryophyllene inhibits the reaction [Ethylene Glycol results in increased expression of BCL2 protein] (PMID 34468068)
- iodopravadoline inhibits the reaction [caryophyllene inhibits the reaction [Doxorubicin results in decreased expression of BCL2 protein]] (PMID 30836069)
- caryophyllene inhibits the reaction [Doxorubicin results in increased cleavage of CASP3 protein] (PMID 30836069)
- caryophyllene inhibits the reaction [Ethylene Glycol results in decreased expression of CASP3 protein] (PMID 34468068)
- caryophyllene inhibits the reaction [Isoproterenol results in increased expression of CASP3 mRNA] (PMID 34816538)
- iodopravadoline inhibits the reaction [caryophyllene inhibits the reaction [Doxorubicin results in increased cleavage of CASP3 protein]] (PMID 30836069)
- caryophyllene inhibits the reaction [Isoproterenol results in increased expression of CASP8 mRNA] (PMID 34816538)
- caryophyllene inhibits the reaction [Ethylene Glycol results in decreased expression of CASP9 protein] (PMID 34468068)
- caryophyllene inhibits the reaction [Isoproterenol results in increased expression of CASP9 mRNA] (PMID 34816538)
- caryophyllene inhibits the reaction [Doxorubicin results in decreased activity of CAT protein] (PMID 30836069)
- caryophyllene inhibits the reaction [Ethylene Glycol results in decreased activity of CAT protein] (PMID 34468068)
- caryophyllene inhibits the reaction [Isoproterenol results in decreased activity of CAT protein] (PMID 34816538)
- caryophyllene inhibits the reaction [Rotenone results in decreased activity of CAT protein] (PMID 27316720)
- caryophyllene inhibits the reaction [Streptozocin results in decreased activity of CAT protein] (PMID 26748309)
- iodopravadoline inhibits the reaction [caryophyllene inhibits the reaction [Doxorubicin results in decreased activity of CAT protein]] (PMID 30836069)
- caryophyllene inhibits the reaction [Ethylene Glycol results in increased expression of CCL2 mRNA] (PMID 34468068)
- caryophyllene inhibits the reaction [Doxorubicin results in decreased expression of CNR2 protein] (PMID 30836069)
- iodopravadoline inhibits the reaction [caryophyllene inhibits the reaction [Doxorubicin results in decreased expression of CNR2 protein]] (PMID 30836069)
- caryophyllene inhibits the reaction [Streptozocin results in decreased expression of CP protein] (PMID 26748309)
- caryophyllene inhibits the reaction [Ethylene Glycol results in decreased expression of DDIT3 mRNA] (PMID 34468068)
- caryophyllene inhibits the reaction [Isoproterenol results in increased expression of FAS mRNA] (PMID 34816538)
- caryophyllene inhibits the reaction [Rotenone results in increased expression of GFAP protein] (PMID 27316720)
- caryophyllene inhibits the reaction [Streptozocin results in decreased activity of GSR protein] (PMID 26748309)
- caryophyllene inhibits the reaction [Ethylene Glycol results in increased expression of HAVCR1 mRNA] (PMID 34468068)
- [caryophyllene co-treated with lipopolysaccharide, E coli O55-B5] results in increased expression of HMOX1 protein (PMID 30529211)
- iodopravadoline inhibits the reaction [[caryophyllene co-treated with lipopolysaccharide, E coli O55-B5] results in increased expression of HMOX1 protein] (PMID 30529211)
- caryophyllene inhibits the reaction [Ethylene Glycol results in increased expression of HSPA5 mRNA] (PMID 34468068)
- [Aflatoxin B1 co-treated with caryophyllene] results in increased expression of IKBKB protein (PMID 34506763)
- caryophyllene inhibits the reaction [Doxorubicin results in increased expression of IL1B protein] (PMID 30836069)
- caryophyllene inhibits the reaction [Rotenone results in increased expression of IL1B protein] (PMID 27316720)
- iodopravadoline inhibits the reaction [caryophyllene inhibits the reaction [Doxorubicin results in increased expression of IL1B protein]] (PMID 30836069)
- caryophyllene inhibits the reaction [Doxorubicin results in increased expression of IL6 protein] (PMID 30836069)
- caryophyllene inhibits the reaction [Rotenone results in increased expression of IL6 protein] (PMID 27316720)
- caryophyllene inhibits the reaction [Streptozocin results in increased expression of IL6 protein] (PMID 26748309)
- iodopravadoline inhibits the reaction [caryophyllene inhibits the reaction [Doxorubicin results in increased expression of IL6 protein]] (PMID 30836069)
- caryophyllene inhibits the reaction [[Dietary Fats co-treated with Fructose] results in increased expression of INS1 protein] (PMID 30343038)
- caryophyllene inhibits the reaction [Streptozocin results in decreased expression of INS1 protein] (PMID 26748309)
- iodopravadoline inhibits the reaction [caryophyllene inhibits the reaction [[Dietary Fats co-treated with Fructose] results in increased expression of INS1 protein]] (PMID 30343038)
- [Aflatoxin B1 co-treated with caryophyllene] results in increased expression of KEAP1 protein (PMID 34506763)
- [Aflatoxin B1 co-treated with caryophyllene] results in increased expression of NFE2L2 protein (PMID 34506763)
- [caryophyllene co-treated with lipopolysaccharide, E coli O55-B5] affects the localization of NFE2L2 protein (PMID 30529211)
- caryophyllene inhibits the reaction [lipopolysaccharide, E coli O55-B5 results in decreased expression of NFE2L2 protein] (PMID 30529211)
- iodopravadoline inhibits the reaction [[caryophyllene co-treated with lipopolysaccharide, E coli O55-B5] affects the localization of NFE2L2 protein] (PMID 30529211)
- iodopravadoline inhibits the reaction [caryophyllene inhibits the reaction [lipopolysaccharide, E coli O55-B5 results in decreased expression of NFE2L2 protein]] (PMID 30529211)
- bisphenol A diglycidyl ether inhibits the reaction [caryophyllene inhibits the reaction [[Dietary Fats co-treated with Fructose] results in increased expression of NOS2 protein]] (PMID 30343038)
- caryophyllene inhibits the reaction [[Dietary Fats co-treated with Fructose] results in increased expression of NOS2 protein] (PMID 30343038)
- caryophyllene inhibits the reaction [Doxorubicin results in increased expression of NOS2 protein] (PMID 30836069)
- caryophyllene inhibits the reaction [Isoproterenol results in increased expression of NOS2 protein] (PMID 34816538)
- iodopravadoline inhibits the reaction [caryophyllene inhibits the reaction [[Dietary Fats co-treated with Fructose] results in increased expression of NOS2 protein]] (PMID 30343038)
- iodopravadoline inhibits the reaction [caryophyllene inhibits the reaction [Doxorubicin results in increased expression of NOS2 protein]] (PMID 30836069)
- bisphenol A diglycidyl ether inhibits the reaction [caryophyllene inhibits the reaction [[Dietary Fats co-treated with Fructose] results in decreased expression of NOS3 protein]] (PMID 30343038)
- caryophyllene inhibits the reaction [[Dietary Fats co-treated with Fructose] results in decreased expression of NOS3 protein] (PMID 30343038)
- caryophyllene inhibits the reaction [Isoproterenol results in decreased expression of NOS3 protein] (PMID 34816538)
- iodopravadoline inhibits the reaction [caryophyllene inhibits the reaction [[Dietary Fats co-treated with Fructose] results in decreased expression of NOS3 protein]] (PMID 30343038)
- caryophyllene inhibits the reaction [Doxorubicin results in increased cleavage of PARP1 protein] (PMID 30836069)
- iodopravadoline inhibits the reaction [caryophyllene inhibits the reaction [Doxorubicin results in increased cleavage of PARP1 protein]] (PMID 30836069)
- caryophyllene inhibits the reaction [Doxorubicin results in decreased expression of PPARG protein] (PMID 30836069)
- caryophyllene inhibits the reaction [lipopolysaccharide, E coli O55-B5 results in decreased expression of PPARG protein] (PMID 30529211)
- iodopravadoline inhibits the reaction [caryophyllene inhibits the reaction [Doxorubicin results in decreased expression of PPARG protein]] (PMID 30836069)
- iodopravadoline inhibits the reaction [caryophyllene inhibits the reaction [lipopolysaccharide, E coli O55-B5 results in decreased expression of PPARG protein]] (PMID 30529211)
- caryophyllene inhibits the reaction [Doxorubicin results in increased expression of PTGS2 protein] (PMID 30836069)
- iodopravadoline inhibits the reaction [caryophyllene inhibits the reaction [Doxorubicin results in increased expression of PTGS2 protein]] (PMID 30836069)
- caryophyllene inhibits the reaction [Doxorubicin results in increased expression of RELA protein] (PMID 30836069)
- caryophyllene inhibits the reaction [Ethylene Glycol results in increased expression of RELA mRNA] (PMID 34468068)
- iodopravadoline inhibits the reaction [caryophyllene inhibits the reaction [Doxorubicin results in increased expression of RELA protein]] (PMID 30836069)
- staurosporine aglycone inhibits the reaction [caryophyllene results in increased expression of SYN1 protein] (PMID 27871898)
- staurosporine aglycone inhibits the reaction [caryophyllene results in increased expression of SYP protein] (PMID 27871898)
- 2-chloro-5-nitrobenzanilide inhibits the reaction [caryophyllene inhibits the reaction [lipopolysaccharide, E coli O55-B5 results in increased expression of TNF protein]] (PMID 30529211)
- Acetylcysteine promotes the reaction [caryophyllene inhibits the reaction [lipopolysaccharide, E coli O55-B5 results in increased expression of TNF protein]] (PMID 30529211)
- bisphenol A diglycidyl ether inhibits the reaction [caryophyllene inhibits the reaction [[Dietary Fats co-treated with Fructose] results in increased expression of TNF protein]] (PMID 30343038)
- caryophyllene inhibits the reaction [[Dietary Fats co-treated with Fructose] results in increased expression of TNF protein] (PMID 30343038)
- caryophyllene inhibits the reaction [Doxorubicin results in increased expression of TNF protein] (PMID 30836069)
- caryophyllene inhibits the reaction [lipopolysaccharide, E coli O55-B5 results in increased expression of TNF protein] (PMID 30529211)
- caryophyllene inhibits the reaction [Rotenone results in increased expression of TNF protein] (PMID 27316720)
- caryophyllene inhibits the reaction [Streptozocin results in increased expression of TNF protein] (PMID 26748309)
- Fluoxetine promotes the reaction [caryophyllene inhibits the reaction [lipopolysaccharide, E coli O55-B5 results in increased expression of TNF protein]] (PMID 30529211)
- Imipramine promotes the reaction [caryophyllene inhibits the reaction [lipopolysaccharide, E coli O55-B5 results in increased expression of TNF protein]] (PMID 30529211)
- iodopravadoline inhibits the reaction [caryophyllene inhibits the reaction [[Dietary Fats co-treated with Fructose] results in increased expression of TNF protein]] (PMID 30343038)
- iodopravadoline inhibits the reaction [caryophyllene inhibits the reaction [Doxorubicin results in increased expression of TNF protein]] (PMID 30836069)
- iodopravadoline inhibits the reaction [caryophyllene inhibits the reaction [lipopolysaccharide, E coli O55-B5 results in increased expression of TNF protein]] (PMID 30529211)
- caryophyllene inhibits the reaction [Doxorubicin results in increased expression of TP53 protein] (PMID 30836069)
- iodopravadoline inhibits the reaction [caryophyllene inhibits the reaction [Doxorubicin results in increased expression of TP53 protein]] (PMID 30836069)
- bisphenol A diglycidyl ether inhibits the reaction [caryophyllene inhibits the reaction [[Dietary Fats co-treated with Fructose] results in increased expression of VCAM1 protein]] (PMID 30343038)
- caryophyllene inhibits the reaction [[Dietary Fats co-treated with Fructose] results in increased expression of VCAM1 protein] (PMID 30343038)
- iodopravadoline inhibits the reaction [caryophyllene inhibits the reaction [[Dietary Fats co-treated with Fructose] results in increased expression of VCAM1 protein]] (PMID 30343038)
- caryophyllene inhibits the reaction [Ethylene Glycol results in increased expression of XBP1 mRNA] (PMID 34468068)

Effects on cell and tissue processes:
- caryophyllene inhibits the reaction [Aflatoxin B1 results in increased alkaline phosphatase activity], in Plasma (PMID 34506763)
- caryophyllene inhibits the reaction [Rotenone results in increased astrocyte activation], in Corpus Striatum, Astrocytes (PMID 27316720)
- caryophyllene inhibits the reaction [[Colforsin affects cAMP metabolic process] which results in increased abundance of Cyclic AMP], in Brain, Neuroglia, Cell Line, Transformed (PMID 30529211)
- iodopravadoline inhibits the reaction [caryophyllene inhibits the reaction [[Colforsin affects cAMP metabolic process] which results in increased abundance of Cyclic AMP]], in Brain, Neuroglia, Cell Line, Transformed (PMID 30529211)
- caryophyllene inhibits the reaction [Isoproterenol results in increased cardiac Troponin complex], in Serum (PMID 34816538)
- 2-chloro-5-nitrobenzanilide inhibits the reaction [caryophyllene inhibits the reaction [lipopolysaccharide, E coli O55-B5 results in decreased cellular metabolic process]], in Brain, Neuroglia, Cell Line, Transformed (PMID 30529211)
- Acetylcysteine promotes the reaction [caryophyllene inhibits the reaction [lipopolysaccharide, E coli O55-B5 results in decreased cellular metabolic process]], in Brain, Neuroglia, Cell Line, Transformed (PMID 30529211)
- caryophyllene inhibits the reaction [lipopolysaccharide, E coli O55-B5 results in decreased cellular metabolic process], in Brain, Neuroglia, Cell Line, Transformed (PMID 30529211)
- Fluoxetine promotes the reaction [caryophyllene inhibits the reaction [lipopolysaccharide, E coli O55-B5 results in decreased cellular metabolic process]], in Brain, Neuroglia, Cell Line, Transformed (PMID 30529211)
- Imipramine promotes the reaction [caryophyllene inhibits the reaction [lipopolysaccharide, E coli O55-B5 results in decreased cellular metabolic process]], in Brain, Neuroglia, Cell Line, Transformed (PMID 30529211)
- NG-Nitroarginine Methyl Ester promotes the reaction [caryophyllene inhibits the reaction [lipopolysaccharide, E coli O55-B5 results in decreased cellular metabolic process]], in Brain, Neuroglia, Cell Line, Transformed (PMID 30529211)
- bisphenol A diglycidyl ether inhibits the reaction [caryophyllene inhibits the reaction [[Dietary Fats co-treated with Fructose] results in increased cholesterol biosynthetic process]], in Serum (PMID 30343038)
- caryophyllene inhibits the reaction [[Dietary Fats co-treated with Fructose] results in increased cholesterol biosynthetic process], in Serum (PMID 30343038)
- caryophyllene inhibits the reaction [tyloxapol results in increased cholesterol biosynthetic process], in Heart (PMID 28411027)
- iodopravadoline inhibits the reaction [caryophyllene inhibits the reaction [[Dietary Fats co-treated with Fructose] results in increased cholesterol biosynthetic process]], in Serum (PMID 30343038)
